Cell cycle regulators in the control of metabolism
Cell cycle regulators in the control of metabolism. Emilie Blanchet, et al. Cell Cycle. ;8(24):4029-4031. PMC3323501, F1

Through regulation of the expression of Kir6.2, E2F1 facilitates insulin secretion. Insulin will signal to peripheral insulin sensitive tissues, such as liver, muscle, or white adipose tissue (WAT). The effects of insulin are described under the cartoon of the tissues. On the other hand, the cdk4/pRB/E2F1 pathway has direct effects on the described metabolic processes in the same tissues.
